Organism: Salmonella paratyphi A (strain AKU_12601)

Sub-pathway: 1,4-dihydroxy-2-naphthoate from chorismate
Step 2 of 7: 2-succinyl-5-enolpyruvyl-6-hydroxy-3-cyclohexene-1-carboxylate synthase, gene menD (SSPA0518), UniProt B5BCN6, EC 2.2.1.9
  isochorismate + 2-oxoglutarate + H(+) = 5-enolpyruvoyl-6-hydroxy-2-succinyl-cyclohex-3-ene-1-carboxylate + CO2 [RHEA:25593]
  Cofactors: Mg(2+), Mn(2+), thiamine diphosphate
  Evidence for the pathway: by sequence model
Step 3 of 7: 2-succinyl-6-hydroxy-2,4-cyclohexadiene-1-carboxylate synthase, gene menH (SSPA0519), UniProt B5BCN7, EC 4.2.99.20
  5-enolpyruvoyl-6-hydroxy-2-succinyl-cyclohex-3-ene-1-carboxylate = (1R,6R)-6-hydroxy-2-succinyl-cyclohexa-2,4-diene-1-carboxylate + pyruvate [RHEA:25597]
  Function: Catalyzes a proton abstraction reaction that results in 2,5-elimination of pyruvate from 2-succinyl-5-enolpyruvyl-6-hydroxy-3-cyclohexene-1-carboxylate (SEPHCHC) and the formation of 2-succinyl-6-hydroxy-2,4-cyclohexadiene-1-carboxylate (SHCHC).
  Evidence for the pathway: by sequence model
Step 4 of 7: o-succinylbenzoate synthase, gene menC (SSPA0521), UniProt B5BCN9, EC 4.2.1.113
  (1R,6R)-6-hydroxy-2-succinyl-cyclohexa-2,4-diene-1-carboxylate = 2-succinylbenzoate + H2O [RHEA:10196]
  Cofactors: a divalent metal cation
  Function: Converts 2-succinyl-6-hydroxy-2,4-cyclohexadiene-1-carboxylate (SHCHC) to 2-succinylbenzoate (OSB).
  Evidence for the pathway: by sequence model

Pathway: 1,4-dihydroxy-2-naphthoate biosynthesis (quinol/quinone metabolism) in Salmonella paratyphi A (strain AKU_12601).
